Organism: Homo sapiens

Regulation collected from pathway and interaction resources:
- RELA (Transcription factor p65) induces transcription of [this gene product] [TransmiR; PMID 20144951, 26378023, 26687158]
- MYC (Myc proto-oncogene protein) activates (majority of sources) or inhibits [this gene product] [TransmiR; PMID 23649631, 25519956]
- BMP2 (Bone morphogenetic protein 2) induces transcription of [this gene product] [TransmiR; PMID 19285018]
- E2F1 (Transcription factor E2F1) represses transcription of [this gene product] [TransmiR; PMID 26041881]
- EGR1 (Early growth response protein 1) regulates transcription of [this gene product] [TransmiR; PMID 20811575]
- EPAS1 (Endothelial PAS domain-containing protein 1) induces transcription of [this gene product] [TransmiR; PMID 24517586]
- ESR2 (Estrogen receptor beta) induces transcription of [this gene product] [TransmiR; PMID 22231442]
- GATA1 (Erythroid transcription factor) induces transcription of [this gene product] [TransmiR; PMID 24049083]
- GATA2 (Endothelial transcription factor GATA-2) represses transcription of [this gene product] [TransmiR; PMID 24049083]
- HIF1A (Hypoxia-inducible factor 1-alpha) induces transcription of [this gene product] [TransmiR; PMID 24517586]
- KLF3 (Krueppel-like factor 3) represses transcription of [this gene product] [TransmiR; PMID 23918807]
- KMT2A (Histone-lysine N-methyltransferase 2A) induces transcription of [this gene product] [TransmiR; PMID 24824656]
- MEF2A (Myocyte-specific enhancer factor 2A) induces transcription of [this gene product] [TransmiR; PMID 26870816]
- MEN1 (Menin) induces transcription of [this gene product] [TransmiR; PMID 24824656]
- MYCN (N-myc proto-oncogene protein) represses transcription of [this gene product] [TransmiR; PMID 27167114]
- NFATC3 (Nuclear factor of activated T-cells, cytoplasmic 3) induces transcription of [this gene product] [TransmiR; PMID 19574461]
- NFKB1 (Nuclear factor NF-kappa-B p105 subunit) represses transcription of [this gene product] [TransmiR; PMID 22660635]
- RUNX1 (Runt-related transcription factor 1) represses transcription of [this gene product] [TransmiR; PMID 19826043]
- RUNX2 (Runt-related transcription factor 2) represses transcription of [this gene product] [TransmiR; PMID 20980664]
- SON (Protein SON) represses transcription of [this gene product] [TransmiR; PMID 23322776]
- SP1 (Transcription factor Sp1) induces transcription of [this gene product] [TransmiR; PMID 27099864]
- STAT3 (Signal transducer and activator of transcription 3) induces transcription of [this gene product] [TransmiR; PMID 24341525]
- ZIC1 (Zinc finger protein ZIC 1) represses transcription of [this gene product] [TransmiR; PMID 24457242]

Target: hsa-miR-24-3p
Identifier: MIMAT0000080